enterocin F4-9 biosynthetic gene cluster from Enterococcus faecalis (MIBiG BGC0002674)

Organism: Enterococcus faecalis (NCBI taxon 1351)
Biosynthetic class: ribosomal, RiPP
Locus: LC029806.1, positions 1-4772. Evidence linking the locus to the compound: Heterologous expression
Annotation: completeness unknown, quality questionable.

Compounds
enterocin F4-9: bioactivity: antibacterial at 1.87 micromolar

Genes, in cluster order
enfT (BAR87968.1; 686 aa, + strand): ABC transporter. predicted role: transport; domains Peptidase_C39
enfA49 (BAR87969.1; 67 aa, + strand): enterocin F4-9 precursor
enfB (BAR87970.1; 153 aa, + strand): hypothetical protein
enfC (BAR87971.1; 402 aa, + strand): glycosyltransferase. predicted role: biosynthetic, additional; domains Glycos_transf_2
enfI (BAR87972.1; 98 aa, + strand): bacteriocin immunity protein

References: PMID 34835402, doi:10.1128/aem.00940-15